Organism: Pyricularia oryzae (strain 70-15 / ATCC MYA-4617 / FGSC 8958) (Rice blast fungus) (Magnaporthe oryzae)

Sub-pathway: L-alanine and anthranilate from L-kynurenine
Step 1 of 1: Kynureninase, gene BNA5, UniProt A4UBV5, EC 3.7.1.3
  L-kynurenine + H2O = anthranilate + L-alanine + H(+) [RHEA:16813]
  3-hydroxy-L-kynurenine + H2O = 3-hydroxyanthranilate + L-alanine + H(+) [RHEA:25143]
  Cofactors: pyridoxal 5'-phosphate
  Location: Cytoplasm
  Evidence for the pathway: by sequence model

Pathway: L-kynurenine degradation (amino-acid degradation) in Pyricularia oryzae (strain 70-15 / ATCC MYA-4617 / FGSC 8958) (Rice blast fungus) (Magnaporthe oryzae).
